Protoporphyrin-IX biosynthesis in Leptospira interrogans serogroup Icterohaemorrhagiae serovar copenhageni (strain Fiocruz L1-130)

Class: Porphyrin-containing compound metabolism

Sub-pathway: 5-aminolevulinate from L-glutamyl-tRNA(Glu)
Step 2 of 2: Glutamate-1-semialdehyde 2,1-aminomutase, gene hemL (LIC_20011), UniProt Q75G04, EC 5.4.3.8
  (S)-4-amino-5-oxopentanoate = 5-aminolevulinate [RHEA:14265]
  Cofactors: pyridoxal 5'-phosphate
  Location: Cytoplasm
  Evidence for the pathway: by sequence model
